superpathway of glutathione metabolism (truncated γ-glutamyl cycle)
GO-CAM causal activity model. Organism: Saccharomyces cerevisiae S288C.

Steps, upstream to downstream:
1. glutamate-cysteine ligase activity, enabled by GSH1 [automatically integrated combinatorial: GO_REF:0000123]
   L-glutamate(1-) + ATP(4-) + L-cysteine zwitterion => hydron + hydrogenphosphate + ADP(3-) + L-gamma-glutamyl-L-cysteinate(1-) [GO_REF:0000123]
   occurs in: cytosol [GO_REF:0000123]
   part of: glutathione metabolic process [GO_REF:0000123]
   provides input for step 2 (GSH2 glutathione synthase activity) [automatically integrated combinatorial: GO_REF:0000123]
2. glutathione synthase activity, enabled by GSH2 [automatically integrated combinatorial: GO_REF:0000123]
   ATP(4-) + glycine zwitterion + L-gamma-glutamyl-L-cysteinate(1-) => hydron + hydrogenphosphate + ADP(3-) + glutathionate(1-) [GO_REF:0000123]
   occurs in: cytosol [GO_REF:0000123]
   part of: glutathione metabolic process [GO_REF:0000123]
   provides input for step 3 (ECM38 glutathione gamma-glutamate hydrolase) [automatically integrated combinatorial: GO_REF:0000123]
3. glutathione gamma-glutamate hydrolase, enabled by ECM38 [automatically integrated combinatorial: GO_REF:0000123]
   glutathionate(1-) + proteinogenic amino acid => L-cysteinylglycine zwitterion + L-gamma-glutamyl-L-amino acid(1-) [GO_REF:0000123]
   occurs in: cytosol [GO_REF:0000123]
   part of: glutathione metabolic process [GO_REF:0000123]
   provides input for step 4 (DUG1 metallopeptidase activity) [automatically integrated combinatorial: GO_REF:0000123]
4. metallopeptidase activity, enabled by DUG1 [automatically integrated combinatorial: GO_REF:0000123]
   water + L-cysteinylglycine zwitterion => L-cysteine zwitterion + glycine zwitterion [GO_REF:0000123]
   occurs in: cytosol [GO_REF:0000123]
   part of: glutathione metabolic process [GO_REF:0000123]
   provides input for step 1 (GSH1 glutamate-cysteine ligase activity) [automatically integrated combinatorial: GO_REF:0000123]

Gene products: DUG1, ECM38, GSH1, GSH2